L-methionine biosynthesis via salvage pathway in Penicillium rubens (strain ATCC 28089 / DSM 1075 / NRRL 1951 / Wisconsin 54-1255) (Penicillium chrysogenum)

Class: Amino-acid biosynthesis

Sub-pathway: L-methionine from S-methyl-5-thio-alpha-D-ribose 1-phosphate
Step 1 of 6: Methylthioribose-1-phosphate isomerase, gene mri1, UniProt B6H5R4, EC 5.3.1.23
  5-(methylsulfanyl)-alpha-D-ribose 1-phosphate = 5-(methylsulfanyl)-D-ribulose 1-phosphate [RHEA:19989]
  Location: Cytoplasm. Nucleus
  Function: Catalyzes the interconversion of methylthioribose-1-phosphate (MTR-1-P) into methylthioribulose-1-phosphate (MTRu-1-P).
  Evidence for the pathway: by sequence model
Step 2 of 6: Methylthioribulose-1-phosphate dehydratase, gene mde1, UniProt B6HNY8, EC 4.2.1.109
  5-(methylsulfanyl)-D-ribulose 1-phosphate = 5-methylsulfanyl-2,3-dioxopentyl phosphate + H2O [RHEA:15549]
  Cofactors: Zn(2+)
  Location: Cytoplasm
  Function: Catalyzes the dehydration of methylthioribulose-1-phosphate (MTRu-1-P) into 2,3-diketo-5-methylthiopentyl-1-phosphate (DK-MTP-1-P).
  Evidence for the pathway: by sequence model
